Pathway figure: Hub genes and module analysis of the PPI networks
Paper: Identification of Key Genes and Circular RNAs in Human Gastric Cancer. Shuhong Hao, et al. Med Sci Monit. 2019;25:2488-2504. PMC6463957, F5
Candidate Homo sapiens genes, from OCR of the figure and alias matching: THBS1, SPARC, COL11A1, COL3A1, FN1, COL10A1, COL5A1, COL1A2, COL1A1, COL18A1, SERPINH1, P4HA3, COL4A2, SERPINE1, ACTN1, UGT2B15, B3GNT6, MUC5AC, ITGA5, ISLR, CYP2C18, ALDH1A1, MUC1, MUC6, ADH7, GCNT1, SERPINA4, TIMP1, ALDH3A1, ALDH1A3
Candidate Mus musculus genes, from OCR of the figure and alias matching: Thbs1, Sparc, Col11a1, Col3a1, Fn1, Col10a1, Col5a1, Col1a2, Col1a1, Col18a1, Serpinh1, P4ha3, Col4a2, Serpine1, Actn1, B3gnt6, Muc5ac, Itga5, Islr, Aldh1a1, Muc1, Muc6, Adh7, Gcnt1, Timp1, Aldh3a1, Aldh1a3, Col4a1

Caption: Hub genes and module analysis of the PPI networks. (A) Hub genes identified by cytoHubba plug-in (interaction degree ≥20). Node color denotes interaction degree (red for high degree, orange for intermediate degree, and yellow for low degree). (B) Module 1, identified by MCODE plug-in, contains 16 genes. (C) Module 2 contains 7 genes. (D) Module 3 contains 11 genes. The color of each node denotes the expression of genes in the GC samples compared to that in normal gastric samples (pink for upregulation and blue for downregulation). (E) Pathway enrichment analysis of 3 significant modules in PPI networks. PPI, protein–protein interaction.
